Organism: Corynebacterium glutamicum ATCC 13032
Source: CoryneRegNet 7

Activated targets (1):
- cg2269: predicted

Regulon: cg2268 regulon
